N6-(6-phospho-D-glucosyl)-L-lysine (cpd47934) in ModelSEED biochemistry

formula C12H24N2O10P, charge -1, mass 387.303; SMILES [NH3+][C@@H](CCCC[NH2+][C@@H]1[C@@H](O)[C@H](O)[C@@H](COP(=O)([O-])[O-])O[C@H]1O)C(=O)[O-]; InChIKey DQGDKBLWLUQUMV-MIDKXNQYSA-M

Synonyms: glucoselysine 6-phosphate; glucoselysine-6-P

MetaCyc CPD-21708

Formed in:
- H+ [inside] + PTSH-PHOSPHORYLATED [inside] + N6-(D-glucosyl)-L-lysine [outside] <=> Protein-Histidines [inside] + N6-(6-phospho-D-glucosyl)-L-lysine [inside] (rxn58396)
Consumed in:
- H2O + N6-(6-phospho-D-glucosyl)-L-lysine <=> L-Lysine + D-fructose-6-phosphate (rxn57960)